# HexR regulon

Organism: Shewanella halifaxensis HAW-EB4
Source: RegPrecise 3
Regulator type: Transcription factor
Regulation mode: repressor (activator)
Size: 32 genes in 18 operons
Method: comparative genomics reconstruction; positions are relative to the first gene's start codon

Regulated operons:
- mcp1. Site: GTGTAATTTATTTACAT at -164 (score 4.9). Genes: mcp1 (Shal_2632): methyl-accepting chemotaxis protein.
- nqrA-nqrB-nqrC-nqrD-nqrE-nqrF-Shal_1650. Site: TTGTTGGTAACTTACAA at -108 (score 4.4). Genes: nqrA (Shal_1644): NADH:ubiquinone oxidoreductase, Na translocating, alpha subunit; nqrB (Shal_1645): NADH:ubiquinone oxidoreductase, Na translocating, hydrophobic membrane protein NqrB; nqrC (Shal_1646): NADH:ubiquinone oxidoreductase, Na translocating, gamma subunit; nqrD (Shal_1647): NADH:ubiquinone oxidoreductase, Na translocating, hydrophobic membrane protein NqrD; nqrE (Shal_1648): NADH:ubiquinone oxidoreductase, Na translocating, hydrophobic membrane protein NqrE; nqrF (Shal_1649): NADH:ubiquinone oxidoreductase, Na translocating, beta subunit; Shal_1650: hypothetical protein.
- adhB. Site: ACGTCATAAAACTACAA at -166 (score 4.2). Genes: adhB (Shal_1196): alcohol dehydrogenase II.
- phk. Site: TTGTAATAAAATTACAA at -74 (score 5.8). Genes: phk (Shal_1124): Xylulose-5-phosphate phosphoketolase (EC 4.1.2.9).
- gapB. Site: TTCTAATAAAATTACAT at -182 (score 5.2). Genes: gapB (Shal_2078): NADPH-dependent glyceraldehyde-3-phosphate dehydrogenase (EC 1.2.1.13).
- tal-pgi. Site: GTGTAATTTTTTTTCAT at -108 (score 4.4). Genes: tal (Shal_1122): transaldolase; pgi (Shal_1121): Glucose-6-phosphate isomerase (EC 5.3.1.9).
- nupC2. Site: cTGTAATTAAATTAgAt at -361 (score 5.1). Genes: nupC2 (Shal_2855): putative nucleoside transporter, NupC family.
- adhE. Sites: TGGTTATAAAATTACAG at -153 (score 4.8); GTGTAATTTTTCTTCAT at -89 (score 4.2). Genes: adhE (Shal_2250): Alcohol dehydrogenase (EC 1.1.1.1).
- deoA-deoB-deoD. Site: ATGTAACAATATTACGG at -94 (score 4.5). Genes: deoA (Shal_3135): Thymidine phosphorylase (EC 2.4.2.4); deoB (Shal_3134): Phosphopentomutase (EC 5.4.2.7); deoD (Shal_3133): Purine nucleoside phosphorylase (EC 2.4.2.1).
- gnd. Site: TAGTAATTAAGTTACCA at -134 (score 4.6). Genes: gnd (Shal_2899): 6-phosphogluconate dehydrogenase, decarboxylating (EC 1.1.1.44).
- gcvT-gcvH-gcvP. Site: ATGTAAAAAGTTTACAT at -237 (score 4.2). Genes: gcvT (Shal_3375): Aminomethyltransferase (glycine cleavage system T protein) (EC 2.1.2.10); gcvH (Shal_3374): Glycine cleavage system H protein; gcvP (Shal_3373): Glycine dehydrogenase [decarboxylating] (glycine cleavage system P protein) (EC 1.4.4.2).
- aceB. Site: TTGAAATTTAATAACGG at -436 (score 4.3). Genes: aceB (Shal_1352): Malate synthase (EC 2.3.3.9).
- zwf-pgl-edd-eda. Sites: TAGTAATTTTATCACAA at -175 (score 4.8); CTGTTGTTATATTACAA at -78 (score 5). Genes: zwf (Shal_1949): Glucose-6-phosphate 1-dehydrogenase (EC 1.1.1.49); pgl (Shal_1950): 6-phosphogluconolactonase (EC 3.1.1.31), eukaryotic type; edd (Shal_1951): Phosphogluconate dehydratase (EC 4.2.1.12); eda (Shal_1952): 2-dehydro-3-deoxyphosphogluconate aldolase (EC 4.1.2.14).
- pykA. Site: TCGTAATTTTACTACAC at -76 (score 4.7). Genes: pykA (Shal_1947): Pyruvate kinase (EC 2.7.1.40).
- hexR. Sites: TTGTAATATAACAACAG at -252 (score 5); TTGTGATAAAATTACTA at -155 (score 4.8). Genes: hexR (Shal_1948): Central carbohydrate metabolism transcription regulator HexR, RpiR family.
- SO1118. Sites: TTGTAGTTGAATTACCT at -244 (score 4.3); TTGTAATAAAATTACAG at -191 (score 5.6). Genes: SO1118 (Shal_3174): hypothetical protein.
- gapA2. Sites: GTGTAAAAAAATTACCG at -128 (score 4.4); TGGTAATTTTACTACCA at -53 (score 4.6). Genes: gapA2 (Shal_2076): glyceraldehyde-3-phosphate dehydrogenase, type I.
- ppsA. Site: TAGTAATAAAATTACAA at -114 (score 5.5). Genes: ppsA (Shal_1705): Phosphoenolpyruvate synthase (EC 2.7.9.2).

Biological process: Central carbohydrate metabolism
Effector: 2-keto-3-deoxy-6-phosphogluconate
Regulator family: RpiR
Regulator locus tag: Shal_1948
Regulog: HexR - Shewanellaceae
